RICTOR (RPTOR independent companion of MTOR, complex 2)
Signalling relations curated in SPIKE. Organism: Homo sapiens.

- Member of: mTORC2 (complex); Rictor-mTOR  (complex)
- Downstream: RICTOR activates (+) AKT1 by phosphorylation [Huang 2009, PMID 19143635]
- Interacts with: SFN [PMID 15778465]; MTOR (IP) [PMID 18339839, 19619545]